Reaction: 3 S-Adenosyl-L-homocysteine + Ubiquinol <-> O2 + 3 S-Adenosyl-L-methionine + 5-Hydroxy-2-polyprenylphenol (SABIO-RK)